Candidate Homo sapiens genes, from OCR of the figure and alias matching: TPR, RHOA, RHO

Caption: Schematic representation of the proposed signaling pathways for 8-iso-PGF2α-mediated modulation of human platelet function.
Paper: Characterization of isoprostane signaling: Evidence for a unique coordination profile of 8-iso-PGF2α with the thromboxane A2 receptor, and activation of a separate cAMP-dependent inhibitory pathway in human platelets. Fadi T. Khasawneh, et al. Biochem Pharmacol. ;75(12):2301-2315. PMC3710659, Fig. 9
Pathway figure: The proposed signaling pathways for 8-iso-PGF2Alpha-mediated modulation of human platelet function
